A drug

Efficacy:
  Pharmaceutic aid (flavor)

The drug described above: Caraway (NF)
KEGG drug D03380

Cross-references:
  PubChem: 17397527
